Reaction: (E)-3-Cyanophosphoenolpyruvate + ADP = compound 0283403 + ATP
Not balanced or not checked.
Compounds:
- (E)-3-Cyanophosphoenolpyruvate (MNXM165317; sabiorkM:22956)
- ADP (MNXM40333; chebi:456216), C10H12N5O10P2, charge -3, SMILES NC1=NC=NC2=C1N=CN2[C@@H]1O[C@H](COP(=O)([O-])OP(=O)([O-])[O-])[C@@H](O)[C@H]1O
- compound 0283403 (MNXM165318; envipathM:650babc9-9d68-4b73-9332-11972ca26f7b/compound/58698060-7144-4be6-9775-1ae503cf4968), C4H2NO3, charge -1, SMILES N#CCC(=O)C(=O)[O-]
- ATP (MNXM3; chebi:30616), C10H12N5O13P3, charge -4, SMILES NC1=NC=NC2=C1N=CN2[C@@H]1O[C@H](COP(=O)([O-])OP(=O)([O-])OP(=O)([O-])[O-])[C@@H](O)[C@H]1O

The same reaction in each source database:
- SABIO-RK: ADP + (E)-3-Cyanophosphoenolpyruvate = ATP + (E)-3-Cyanopyruvate

Names: pyruvate kinase
EC numbers: 2.7.1.40 (pyruvate kinase)
Source identifiers: SABIO-RK 7931
MetaNetX MNXR133555
